MNXR166878: reaction in the MetaNetX namespace

Reaction: ergosteryl ester (MNXM5739) + CoA (MNXM727276) = an acyl-CoA (MNXM729257) + ergosterol (MNXM741449)
Not balanced or not checked.

The same reaction in each source database:
- Rhea 33483: ergosterol + an acyl-CoA = ergosteryl ester + CoA
